Pathway figure: Osteoporosis: Current and Emerging Therapies Targeted to Immunological Checkpoints
Paper: Osteoporosis: Current and Emerging Therapies Targeted to Immunological Checkpoints. Massimo De Martinis, et al. Curr Med Chem. 2020 Nov;27(37):6356-6372. PMC8206194, F2
Candidate Homo sapiens genes, from OCR of the figure and alias matching: LRP6, LRP5, CTNNB1

Caption: Mechanism of action of romosozumab. The Wnt pathway is activated by the interaction between LRP5/6, Wnt and Frizzled. As a consequence, b-catenin is released, enters the nucleus and activates transcription from Wnt target genes. Sclerostin binding to LRP5/6 and Frizzled coreceptors on osteoblasts inhibits Wnt canonical pathway and b-catenin is consequently phosphorylated and degraded. Sclerostin inhibits bone formation by inhibiting osteoblasts and increases bone resorption by increasing RANKL production by osteoblasts. Romosozumab inhibits sclerostin allowing for increased Wnt signaling. Sclerostin inactivates the Wnt pathway by binding to LRP5/6 and b-catenin is consequently phosphorylated and degraded.Abbreviations: Low-density lipoprotein receptor proteins (LRP), Runt-related transcription factor 2 (Runx2), Protein kinase A (PKA), cAMP response element-binding protein (CREB). (A higher resolution / colour version of this figure is available in the electronic copy of the article).
